Organism: Escherichia coli K-12 MG1655
Location: Cell inner membrane; Multi-pass membrane protein
General function: Involved in transporter activity
Specific function: Probably part of a binding-protein-dependent transport system. Probably responsible for the translocation of the substrate across the membrane

## Metabolites
Adenosine triphosphate; ADP; D-Galactose; Hydrogen ion; Phosphate; Ribose; Water

## Gene Ontology
Component: cell part; membrane
Function: transporter activity
Process: establishment of localization; transport

## References
PMID 9278503, PMID 7984428, PMID 7610040, PMID 15919996, PMID 2843822, PMID 16738553

Protein: Inner membrane ABC transporter permease protein yjfF (yjfF, b4231, UniProt P37772)